Reaction: H2O + 2-Hydroxy-3-chloro-6-oxo-6-phenylhexa-2,4-dienoate <-> Benzoate + 2-Hydroxy-3-chloropenta-2,4-dienoate (SABIO-RK)

Burkholderia cepacia: 2,6-dioxo-6-phenylhexa-3-enoate hydrolase (EC 3.7.1.8), bphD (Q2VLB9). Source: Identification of a Serine Hydrolase as a Key Determinant in the Microbial Degradation of Polychlorinated Biphenyls (PMID 10821847).
  H2O + 2-Hydroxy-3-chloro-6-oxo-6-phenylhexa-2,4-dienoate => 2-Hydroxy-3-chloropenta-2,4-dienoate + Benzoate; recombinant; pH 7.5, 25 °C; Km(2-Hydroxy-3-chloro-6-oxo-6-phenylhexa-2,4-dienoate) 5.4e-07 ± 2e-08 M, kcat/Km(2-Hydroxy-3-chloro-6-oxo-6-phenylhexa-2,4-dienoate) 1.6e+04 ± 1000 M^-1 s^-1, kcat 0.0089 ± 0.0001 s^-1